Candidate Homo sapiens genes, from OCR of the figure and alias matching: PTPN11, TRB, PTPN6, APC, TRA, CD274, PDCD1, CTLA4, TRD, TRG, CD28

Caption: Schematic representation of CTLA-4 and PD-1 molecular functions. Different outcomes of these molecular pathways in tumor-bearing hosts may be mechanistically explained at least at 4 levels: expression pattern and localization, expression kinetic during T-cell activation, partner phosphatases in the downstream signaling pathway, and metabolic effects. TCR, T-cell receptor; MHC, major histocompatibility class molecules; FAO, fatty acid oxidation; Treg, regulatory T cell.
Paper: Emerging concepts for immune checkpoint blockade-based combination therapies. Roberta Zappasodi, et al. Cancer Cell. ;33(4):581-598. PMC5896787, Figure 1
Pathway figure: Emerging concepts for immune checkpoint blockade-based combination therapies
